BLVRB (Homo sapiens): relations recorded in HumanCyc
The pairs below are inferred automatically from reactions and complexes. Any citations are for those, not for the pair itself.

BLVRB catalyses a step that follows the step catalysed by RFK [PMID 12623014].
BLVRB controls consumption of FMN(3-); biliverdin beta(2-); riboflavin(1-).
BLVRB controls production of 4a,5-dihydroriboflavin; FMNH2(2-).